Regulon: abh regulon
Species: Bacillus subtilis subsp. subtilis str. 168
Database: Abasy Atlas
Regulator gene: BSU14480, transcriptional regulator

Activated targets (7):
- sunS (BSU21450), sublancin glycosyltransferase; phage SPbeta: weak evidence
- bdbB (BSU21440), disulfide bond formation protein B: weak evidence
- sunT (BSU21470), sublancin-168-processing and transport ATP-binding protein SunT: weak evidence
- sunA (BSU21480), bacteriocin sublancin-168: weak evidence
- pnbA (BSU34390), para-nitrobenzyl esterase: weak evidence
- slrR (BSU34380), HTH-type transcriptional regulator SlrR: weak evidence
- bdbA (BSU21460), disulfide bond formation protein A: weak evidence

Repressed targets (16):
- ylaE (BSU14750), hypothetical protein: weak evidence
- ctaF (BSU14920), cytochrome c oxidase subunit 4B: weak evidence
- ctaG (BSU14930), cytochrome c oxidase assembly factor CtaG: weak evidence
- ctaD (BSU14900), cytochrome c oxidase subunit 1: weak evidence
- ctaE (BSU14910), cytochrome c oxidase subunit 3: weak evidence
- ctaC (BSU14890), cytochrome c oxidase subunit 2: weak evidence
- ctaB2 (BSU14880), protoheme IX farnesyltransferase 2: weak evidence
- srfAA (BSU03480), surfactin synthase subunit 1: weak evidence
- srfAC (BSU03510), surfactin synthase subunit 3: weak evidence
- srfAB (BSU03490), surfactin synthase subunit 2: weak evidence
- srfAD (BSU03520), surfactin synthase thioesterase subunit: weak evidence
- yflA (BSU07750), transporter: weak evidence
- comS (BSU03500), competence protein S: weak evidence
- ycdA (BSU02780), lipoprotein: weak evidence
- ywoF (BSU36460), hypothetical protein: weak evidence
- cwlS (BSU19410), D-gamma-glutamyl-meso-diaminopimelic acid endopeptidase CwlS: weak evidence
